# ERG20, bifunctional (2E,6E)-farnesyl diphosphate synthase/dimethylallyltranstransferase (Saccharomyces cerevisiae S288c)

Lipid-related gene in the LIPID MAPS Proteome Database (LMP006888). Gene ID 853272. UniProt P08524.

Synonyms: BOT3; FDS1; FPP1
Alternate names: bifunctional (2E,6E)-farnesyl diphosphate synthase/dimethylallyltranstransferase
EC Number: 2.5.1.10
Catalytic Activity: Dimethylallyl diphosphate + isopentenyl diphosphate = diphosphate + geranyl diphosphate.
Catalytic Activity: Geranyl diphosphate + isopentenyl diphosphate = diphosphate + (2E,6E)-farnesyl diphosphate.
Cofactor: Name=Mg(2+); Xref=ChEBI:CHEBI:18420; Evidence={ECO:0000250}; Note=Binds 3 Mg(2+) ions per subunit. {ECO:0000250};
Function: Catalyzes the sequential condensation of isopentenyl pyrophosphate with the allylic pyrophosphates, dimethylallyl pyrophosphate, and then with the resultant geranylpyrophosphate to the ultimate product farnesyl pyrophosphate.
Pathway: Isoprenoid biosynthesis; farnesyl diphosphate biosynthesis; farnesyl diphosphate from geranyl diphosphate and isopentenyl diphosphate: step 1/1.
Pathway: Isoprenoid biosynthesis; geranyl diphosphate biosynthesis; geranyl diphosphate from dimethylallyl diphosphate and isopentenyl diphosphate: step 1/1.
Similarity: Belongs to the FPP/GGPP synthase family. {ECO:0000305}.
Subcellular Location: Cytoplasm.
GO function: dimethylallyltranstransferase activity (IDA); geranyltranstransferase activity (IDA); metal ion binding (IEA)
GO process: ergosterol biosynthetic process (IMP); farnesyl diphosphate biosynthetic process (IDA); geranyl diphosphate biosynthetic process (IEA); isoprenoid biosynthetic process (IDA)
GO component: cytoplasm (IDA); endoplasmic reticulum (IDA)
Domains: Isoprenoid synthase domain; Polyprenyl synthetase